MNXR202598: multiple inositol-polyphosphate phosphatase

Reaction: 1D-myo-inositol 2,3-bisphosphate (MNXM1379606) + phosphate (MNXM9) = 1D-myo-inositol 1,2,3-trisphosphate (MNXM8501) + H2O (WATER)
Mass and charge balanced.
EC numbers: 3.1.3.62 (multiple inositol-polyphosphate phosphatase)

The same reaction in each source database:
- Rhea 77127: 1D-myo-inositol 1,2,3-trisphosphate + H2O = 1D-myo-inositol 2,3-bisphosphate + phosphate
